Reactions of EC class 1.8.5 outside named pathways (BKMS-react)

- bacterial sulfide:quinone reductase (EC 1.8.5.4): n HS- + n quinone = polysulfide + n quinol
   note: natural substrates
   ids: BRENDA BR49579
- thiosulfate reductase (quinone) (EC 1.8.5.5): sulfite + hydrogen sulfide + a quinone = thiosulfate + a quinol
   note: natural substrates
   ids: BRENDA BR51791
- sulfite dehydrogenase (quinone) (EC 1.8.5.6): sulfite + a quinone + H2O = sulfate + a quinol
   note: natural substrates
   ids: BRENDA BR51792
- glutathionyl-hydroquinone reductase (EC 1.8.5.7): glutathione + 2-(glutathione-S-yl)-hydroquinone = glutathione disulfide + hydroquinone
   note: natural substrates
   ids: MetaCyc RXN-18402; BRENDA BR51930
- eukaryotic sulfide quinone oxidoreductase (EC 1.8.5.8): hydrogen sulfide + glutathione + a quinone = S-sulfanylglutathione + a quinol
   note: natural substrates
   ids: BRENDA BR52238,BS461617
-  (EC 1.8.5.M7): electron-transfer quinone + H2O + [protein]-L-methionine = electron-transfer quinol + protein-L-methionine-(S)-S-oxide
   note: natural substrates, protein
   ids: MetaCyc RXN-17652
-  (EC 1.8.5.M7): electron-transfer quinone + H2O + [protein]-L-methionine = electron-transfer quinol + protein-L-methionine-(R)-S-oxide
   note: natural substrates, protein
   ids: MetaCyc RXN-17663
- thiosulfate reductase (quinone) (EC 1.8.5.5); eukaryotic sulfide quinone oxidoreductase (EC 1.8.5.8): hydrogen sulfide + sulfite + electron-transfer quinone + H+ = thiosulfate + electron-transfer quinol
   note: natural substrates
   ids: MetaCyc RXN-18002
- protein dithiol:quinone oxidoreductase DsbB (EC 1.8.5.9): [disulfide-bond carrier protein] with reduced L-cysteine residues + electron-transfer quinone = [disulfide-bond carrier protein] carrying a disulfide bond + electron-transfer quinol
   note: natural substrates, generic, protein
   ids: MetaCyc RXN-19950
- respiratory dimethylsulfoxide reductase (EC 1.8.5.3): pyridine-N-oxide + menaquinol = pyridine + H2O + H+ + menaquinone
   note: natural substrates
   ids: MetaCyc RXN-20076
- protein dithiol:quinone oxidoreductase DsbB (EC 1.8.5.9): [reduced DsbA protein] + electron-transfer quinone = [oxidized DsbA protein] + electron-transfer quinol
   note: natural substrates, generic, protein
   ids: MetaCyc RXN-20159
- glutathionyl-hydroquinone reductase (EC 1.8.5.7): 6-(glutathion-S-yl)-2-methylhydroquinone + glutathione = toluquinol + glutathione disulfide
   note: natural substrates
   ids: MetaCyc RXN0-7010
- peptide-methionine (S)-S-oxide reductase (quinone) (EC 1.8.5.B1): [protein]-L-methionine + a quinone + H2O = [protein]-L-methionine (R,S)-S-oxide + a quinol
   note: natural substrates, generic
   ids: BRENDA BR52339
- protein dithiol:quinone oxidoreductase DsbB (EC 1.8.5.9): a [DsbA protein] with reduced L-cysteine residues + a quinone = a [DsbA protein] carrying a disulfide bond + a quinol
   note: natural substrates, generic
   ids: BRENDA BR52977
- protein dithiol:quinone oxidoreductase DsbB (EC 1.8.5.9): a [DsbB protein] with reduced L-cysteine residues + a quinone = a [DsbB protein] carrying a disulfide bond + a quinol
   note: natural substrates, generic
   ids: BRENDA BR52979
- protein dithiol:quinone oxidoreductase DsbB (EC 1.8.5.9): [DsbA protein] with reduced L-cysteine residues + a quinone = [DsbA protein] carrying a disulfide bond + a quinol
   note: natural substrates, generic
   ids: BRENDA BS454700
- protein dithiol:quinone oxidoreductase DsbB (EC 1.8.5.9): [DsbB protein] with reduced L-cysteine residues + a quinone = [DsbB protein] carrying a disulfide bond + a quinol
   note: natural substrates, generic
   ids: BRENDA BS454706
- protein dithiol:quinone oxidoreductase DsbB (EC 1.8.5.9): a [DsbA protein] with reduced L-cysteine residues + menaquinone = a [DsbA protein] carrying a disulfide bond + menaquinol
   note: natural substrates, generic
   ids: BRENDA BS454227
- protein dithiol:quinone oxidoreductase DsbB (EC 1.8.5.9): [DsbA protein] with reduced L-cysteine residues + menaquinone = [DsbA protein] carrying a disulfide bond + menaquinol
   note: natural substrates, generic
   ids: BRENDA BS454701
- bacterial sulfide:quinone reductase (EC 1.8.5.4): sulfide + quinone = elemental sulfur + quinol
   note: natural substrates
   ids: BRENDA BS415761
- protein dithiol:quinone oxidoreductase DsbB (EC 1.8.5.9): [DsbA protein] with reduced L-cysteine residues + quinone = [DsbA protein] carrying a disulfide bond + quinol
   note: natural substrates, generic
   ids: BRENDA BS461723
- thiosulfate dehydrogenase (quinone) (EC 1.8.5.2): 2 thiosulfate + ubiquinone-2 = tetrathionate + ubiquinol-2
   note: natural substrates
   ids: BRENDA BS461457
- thiosulfate dehydrogenase (quinone) (EC 1.8.5.2): 2 thiosulfate + caldariellaquinone + 2 H+ = tetrathionate + caldariellaquinol
   note: natural substrates
   ids: BRENDA BS371188
- eukaryotic sulfide quinone oxidoreductase (EC 1.8.5.8): hydrogen sulfide + glutathione + coenzyme Q = S-sulfanylglutathione + reduced coenzyme Q
   note: natural substrates, generic
   ids: BRENDA BS443640
- bacterial sulfide:quinone reductase (EC 1.8.5.4): sulfide + glutathione = sulfur + reduced glutathione
   note: natural substrates, generic
   ids: BRENDA BS440404
- protein dithiol:quinone oxidoreductase DsbB (EC 1.8.5.9): [DsbA protein] with reduced L-cysteine residues + ubiquinone Q8 = [DsbA protein] carrying a disulfide bond + ubiquinol Q8
   note: natural substrates, generic
   ids: BRENDA BS454702
- bacterial sulfide:quinone reductase (EC 1.8.5.4): n H2S + n ubiquinone = polysulfide + n ubiquinol
   note: natural substrates, generic, polymer
   ids: BRENDA BS461646
- bacterial sulfide:quinone reductase (EC 1.8.5.4): n Na2S + n ubiquinone = polysulfide + n ubiquinol
   note: natural substrates, generic, polymer
   ids: BRENDA BS461647
- bacterial sulfide:quinone reductase (EC 1.8.5.4): sulfide + ubiquinone-1 = sulfur + ubiquinol-1
   note: natural substrates
   ids: BRENDA BS417672
- protein dithiol:quinone oxidoreductase DsbB (EC 1.8.5.9): a [DsbA protein] with reduced L-cysteine residues + ubiquinone = a [DsbA protein] carrying a disulfide bond + ubiquinol
   note: natural substrates, generic
   ids: BRENDA BS454228
- protein dithiol:quinone oxidoreductase DsbB (EC 1.8.5.9): a [DsbB protein] with reduced L-cysteine residues + ubiquinone = a [DsbB protein] carrying a disulfide bond + ubiquinol
   note: natural substrates, generic
   ids: BRENDA BS454230
- protein dithiol:quinone oxidoreductase DsbB (EC 1.8.5.9): [DsbA protein] with reduced L-cysteine residues + ubiquinone-1 = [DsbA protein] carrying a disulfide bond + ubiquinol-1
   note: natural substrates, generic
   ids: BRENDA BS454703
- protein dithiol:quinone oxidoreductase DsbB (EC 1.8.5.9): [DsbB protein] with reduced L-cysteine residues + ubiquinone-1 = [DsbB protein] carrying a disulfide bond + ubiquinol-1
   note: natural substrates, generic
   ids: BRENDA BS454707
- bacterial sulfide:quinone reductase (EC 1.8.5.4): sulfide + coenzyme Q = sulfane sulfur + reduced coenzyme Q
   note: natural substrates, generic
   ids: BRENDA BS440403
- protein dithiol:quinone oxidoreductase DsbB (EC 1.8.5.9): a [DsbA protein] with reduced L-cysteine residues + a [DsbB protein] carrying a disulfide bond = a [DsbA protein] carrying a disulfide bond + a [DsbB protein] with reduced L-cysteine residues
   note: natural substrates, generic
   ids: BRENDA BR52978
- protein dithiol:quinone oxidoreductase DsbB (EC 1.8.5.9): [DsbA protein] with reduced L-cysteine residues + [DsbB protein] carrying a disulfide bond = [DsbA protein] carrying a disulfide bond + [DsbB protein] with reduced L-cysteine residues
   note: natural substrates, generic
   ids: BRENDA BS454705
- sulfite dehydrogenase (quinone) (EC 1.8.5.6): sulfite + decyl-ubiquinone + H2O = sulfate + decyl-ubiquinol
   note: natural substrates
   ids: BRENDA BS461694
- glutathionyl-hydroquinone reductase (EC 1.8.5.7): gamma-glutamylcysteine + 2-(glutathione-S-yl)-hydroquinone = gamma-glutamylcysteine glutahione disulfide + hydroquinone
   note: natural substrates
   ids: BRENDA BS461598